MNXR194144: reaction in the MetaNetX namespace

Reaction: a 1-O-(1Z-alkenyl)-sn-glycero-3-phosphoethanolamine + 1-hexadecanoyl-2-(5Z,8Z,11Z,14Z-eicosatetraenoyl)-sn-glycero-3-phosphocholine = 1-hexadecanoyl-sn-glycero-3-phosphocholine + 1-O-(1Z)-alkenyl-2-(5Z,8Z,11Z,14Z)-eicosatetraenoyl-sn-glycero-3-phosphoethanolamine
Not balanced or not checked.
Compounds:
- a 1-O-(1Z-alkenyl)-sn-glycero-3-phosphoethanolamine (MNXM1107282; chebi:77288), C7H15NO6P*, charge 0, SMILES [*]/C=C\OC[C@@H](O)COP(=O)([O-])OCC[NH3+]
- 1-hexadecanoyl-2-(5Z,8Z,11Z,14Z-eicosatetraenoyl)-sn-glycero-3-phosphocholine (MNXM13925; chebi:73003), C44H80NO8P, charge 0, SMILES CCCCC/C=C\C/C=C\C/C=C\C/C=C\CCCC(=O)O[C@H](COC(=O)CCCCCCCCCCCCCCC)COP(=O)([O-])OCC[N+](C)(C)C
- 1-hexadecanoyl-sn-glycero-3-phosphocholine (MNXM1107742; chebi:72998), C24H50NO7P, charge 0, SMILES CCCCCCCCCCCCCCCC(=O)OC[C@@H](O)COP(=O)([O-])OCC[N+](C)(C)C
- 1-O-(1Z)-alkenyl-2-(5Z,8Z,11Z,14Z)-eicosatetraenoyl-sn-glycero-3-phosphoethanolamine (MNXM146813; chebi:77295), C27H45NO7P*, charge 0, SMILES [*]/C=C\OC[C@H](COP(=O)([O-])OCC[NH3+])OC(=O)CCC/C=C\C/C=C\C/C=C\C/C=C\CCCCC

The same reaction in each source database:
- Rhea 63780: 1-hexadecanoyl-2-(5Z,8Z,11Z,14Z-eicosatetraenoyl)-sn-glycero-3-phosphocholine + a 1-O-(1Z-alkenyl)-sn-glycero-3-phosphoethanolamine = 1-O-(1Z)-alkenyl-2-(5Z,8Z,11Z,14Z)-eicosatetraenoyl-sn-glycero-3-phosphoethanolamine + 1-hexadecanoyl-sn-glycero-3-phosphocholine
